Ortholog: NADH oxidase (H2O-forming)
KEGG ortholog K22405
Symbol: fprA1_2
EC: 1.6.3.4

Functional classification:
* KEGG Orthology (KO) > Not Included in Pathway or Brite > Unclassified: metabolism > Enzymes with EC numbers
* Enzymes > 1. Oxidoreductases > 1.6  Acting on NADH or NADPH > 1.6.3  With oxygen as acceptor > 1.6.3.4  NADH oxidase (H2O-forming)

Cross-references:
* COG: COG0426

References:
* Hillmann F et al. Reductive dioxygen scavenging by flavo-diiron proteins of Clostridium acetobutylicum. FEBS Lett 583:241-5 (2009) doi:10.1016/j.febslet.2008.12.004
